MNXR112396: L-glutamate:[acyl-carrier protein] ligase (ADP-forming)

Reaction: ATP + Acyl-carrier protein + L-glutamate = ADP + gamma-L-Glutamyl-[acp] + phosphate
Not balanced or not checked.
Compounds:
- ATP (MNXM3; chebi:30616), C10H12N5O13P3, charge -4, SMILES NC1=NC=NC2=C1N=CN2[C@@H]1O[C@H](COP(=O)([O-])OP(=O)([O-])OP(=O)([O-])[O-])[C@@H](O)[C@H]1O
- Acyl-carrier protein (MNXM740694; keggC:C00229), H4S*, charge 0, SMILES [H]S[*]([H])([H])[H]
- L-glutamate (MNXM741173; chebi:29985), C5H8NO4, charge -1, SMILES [NH3+][C@@H](CCC(=O)[O-])C(=O)[O-]
- ADP (MNXM40333; chebi:456216), C10H12N5O10P2, charge -3, SMILES NC1=NC=NC2=C1N=CN2[C@@H]1O[C@H](COP(=O)([O-])OP(=O)([O-])[O-])[C@@H](O)[C@H]1O
- gamma-L-Glutamyl-[acp] (MNXM727093; chebi:81451), C5H8NO3S*, charge 0, SMILES [*]SC(=O)CC[C@H](N)C(=O)O
- phosphate (MNXM9; chebi:43474), HO4P, charge -2, SMILES [H]OP(=O)([O-])[O-]
EC numbers: 6.2.1.39 ([butirosin acyl-carrier protein]--L-glutamate ligase)

The same reaction in each source database:
- KEGG R08905 (L-glutamate:[acyl-carrier protein] ligase (ADP-forming)): ATP + L-Glutamate + Acyl-carrier protein <=> ADP + Orthophosphate + gamma-L-Glutamyl-[acp]
